Pathway: protein lipoylation via endogenous pathway
Organism: Saccharomyces cerevisiae (strain RM11-1a) (Baker's yeast)

Class: Protein modification

Sub-pathway: protein N(6)-(lipoyl)lysine from octanoyl-[acyl-carrier-protein]
Step 2 of 2: Lipoyl synthase, mitochondrial, gene LIP5, UniProt B3LJM6, EC 2.8.1.8
  [[Fe-S] cluster scaffold protein carrying a second [4Fe-4S](2+) cluster] + N(6)-octanoyl-L-lysyl-[protein] + 2 oxidized [2Fe-2S]-[ferredoxin] + 2 S-adenosyl-L-methionine + 4 H(+) = [[Fe-S] cluster scaffold protein] + N(6)-[(R)-dihydrolipoyl]-L-lysyl-[protein] + 4 Fe(3+) + 2 hydrogen sulfide + 2 5'-deoxyadenosine + 2 L-methionine + 2 reduced [2Fe-2S]-[ferredoxin] [RHEA:16585]
  Cofactors: [4Fe-4S] cluster
  Location: Mitochondrion
  Evidence for the pathway: by sequence model
